Compound: Nitrogen mustard
KEGG compound C07115
Also called: Mechlorethamine; Chlormethine

Properties:
- Formula: C5H11Cl2N
- Exact mass: 155.0269
- Mol weight: 156.05

Comment:
- Same as: D07671

Cross-references:
- CAS: 51-75-2
- PubChem: 9326
- ChEBI: 28925
- NIKKAJI: J2.305A
